Organism: Homo sapiens
Source: UniProt tissue, tissue

Members (3):
1. COL17A1, FNDC3A, ILDR2

Category: Nerves